A pathway in Mycobacterium tuberculosis.

How the pathway is wired (the order is not curated; it follows the arrows of the diagram):
1. SigE leads to SigB (PMID 21193605, 11489128, 18192397)
2. SigE leads to lrpG (MT1161) (PMID 21193605)
3. SigE leads to lrpI
4. SigE leads to [methylcitrate cycle (gltA1)] (PMID 21193605)
5. SigE leads to [Glyoxylate cycle (icl1)] (PMID 21193605)
6. SigB leads to lrpI
7. lrpI leads to [Glyoxylate cycle (icl1)] (PMID 21193605)
8. lrpG (MT1161) leads to [methylcitrate cycle (gltA1)] (PMID 21193605)
9. [Stress response] leads to SigF (PMID 17384187)
10. SigF leads to (PhoY1, Rv2884, Rv1823)
11. SigF leads to UsfX
12. SigF leads to [Immune pathology pathway in host] (PMID 17384187)
13. UsfX inhibits SigF
14. RsfB inhibits UsfX
15. RsfA inhibits UsfX

Also drawn, without a connecting line: SigA; SigG; SigI; SigJ; SigK; SigL; SigM

Members (21): phoY1, Rv2884, Rv1823, lrpI, MT1161, rsfB, usfX, rsfA, sigA, sigB, sigG, sigH, sigI, sigJ, sigK, sigL, sigM, sigC, sigD, sigE, sigF

Pathway name: Transcription initiation by sigma factors
Mycobacterium tuberculosis pathway, WikiPathways WP2564
Classified as: regulatory pathway; transcription pathway

Sigma factors are components of the RNA polymerase complex that are responsible for binding to the RNA polymerase complex, promoter recognition and separating DNA strands. The number of sigma factors is extremely diverse between bacteria, ranging from three in Helicobacter pylori to 63 in Streptomyces coelicolor. M. tuberculosis possesses 13 sigma factors, 10 of which are from the ECF sub-family, enabling this bacterium to cope with various environmental conditions

Linked pathways: Immune pathology pathway in host; Glyoxylate cycle (icl1); methylcitrate cycle (gltA1); Stress response
Literature for components:
- Rv1823: PMID 17384187
- [Glyoxylate cycle (icl1)]: PMID 21193605
- lrpI: PMID 21193605
- lrpG (MT1161): PMID 21193605
- [methylcitrate cycle (gltA1)]: PMID 21193605
- RsfB: PMID 17384187, 12354223
- UsfX: PMID 17384187, 12354223
- RsfA: PMID 17384187, 12354223
- SigA: PMID 9634230, 16140533, 7644534
- SigB: PMID 9634230, 16140533
- SigG: PMID 9634230, 16140533
- SigH: PMID 9634230, 16140533
- SigI: PMID 9634230, 16140533
- SigJ: PMID 9634230, 16140533
- SigK: PMID 9634230, 16140533
- SigL: PMID 9634230, 16140533
- SigM: PMID 9634230, 16140533, 10027986, 12657046, 12775759, 21980284
- SigC: PMID 9634230, 16140533
- SigD: PMID 9634230, 16140533
- SigE: PMID 9634230, 16140533, 15102817
- SigF: PMID 9634230, 16140533
References:
- Calamita H et al. (2005) The Mycobacterium tuberculosis SigD sigma factor controls the expression of ribosome-associated gene products in stationary phase and is required for full virulence. Cell Microbiol. PMID 15659067
- Manganelli R et al. (2004) The extra cytoplasmic function sigma factor sigma(E) is essential for Mycobacterium tuberculosis virulence in mice. Infect Immun. PMID 15102817
- Williams EP et al. (2007) Mycobacterium tuberculosis SigF regulates genes encoding cell wall-associated proteins and directly regulates the transcriptional regulatory gene phoY1. J Bacteriol. PMID 17384187
- Datta P et al. (2011) Regulation of central metabolism genes of Mycobacterium tuberculosis by parallel feed-forward loops controlled by sigma factor E (σ(E)). J Bacteriol. PMID 21193605
- Beaucher J et al. (2002) Novel Mycobacterium tuberculosis anti-sigma factor antagonists control sigmaF activity by distinct mechanisms. Mol Microbiol. PMID 12354223
- Cole ST et al. (1998) Deciphering the biology of Mycobacterium tuberculosis from the complete genome sequence. Nature. PMID 9634230
- Waagmeester A et al. (2005) Identifying sigma factors in Mycobacterium smegmatis by comparative genomic analysis. Trends Microbiol. PMID 16140533
- Collins DM et al. (1995) Mutation of the principal sigma factor causes loss of virulence in a strain of the Mycobacterium tuberculosis complex. Proc Natl Acad Sci U S A. PMID 7644534
- Manganelli R et al. (1999) Differential expression of 10 sigma factor genes in Mycobacterium tuberculosis. Mol Microbiol. PMID 10027986
- Sassetti CM et al. (2003) Genes required for mycobacterial growth defined by high density mutagenesis. Mol Microbiol. PMID 12657046
- Lamichhane G et al. (2003) A postgenomic method for predicting essential genes at subsaturation levels of mutagenesis: application to Mycobacterium tuberculosis. Proc Natl Acad Sci U S A. PMID 12775759
- Griffin JE et al. (2011) High-resolution phenotypic profiling defines genes essential for mycobacterial growth and cholesterol catabolism. PLoS Pathog. PMID 21980284
- Manganelli R et al. (2001) The Mycobacterium tuberculosis ECF sigma factor sigmaE: role in global gene expression and survival in macrophages. Mol Microbiol. PMID 11489128
- Song T et al. (2008) Critical role of a single position in the -35 element for promoter recognition by Mycobacterium tuberculosis SigE and SigH. J Bacteriol. PMID 18192397